EC 1.1.1.84: dimethylmalate dehydrogenase (BRENDA)
Reaction: (R)-3,3-dimethylmalate + NAD+ = 3-methyl-2-oxobutanoate + CO2 + NADH
Class: Oxidoreductases > Acting on the CH-OH group of donors > With NAD+ or NADP+ as acceptor
Synonyms: beta,beta-dimethylmalate dehydrogenase, dehydrogenase, dimethylmalate
KEGG pathways: Butanoate metabolism; Pantothenate and CoA biosynthesis
MetaCyc pathways: D-malate degradation

Lähdesmäki, M.; Mäntsälä, P. Comparison of D-malate and beta, beta-dimethylmalate dehydrogenases from Pseudomonas fluorescens UK-1 (1980), Biochim. Biophys. Acta, 613, 266-274.
Organisms: Pseudomonas fluorescens, Pseudomonas fluorescens UK-1
Natural substrates and products: (R)-3,3-dimethylmalate + NAD+ -> 3-methyl-2-oxobutanoate + CO2 + NADH [Pseudomonas fluorescens, Pseudomonas fluorescens UK-1]
Substrates and products: D-malate + NAD+ -> pyruvate + CO2 + NADH [Pseudomonas fluorescens, Pseudomonas fluorescens UK-1]
Cofactors: NAD+ [Pseudomonas fluorescens]
Inhibitors (-): 1,2-Butanedione [Pseudomonas fluorescens]; fairly stable against SH-group reactants [Pseudomonas fluorescens]
KM: 0.15-0.2 mM for 3,3-dimethyl-D-malate [Pseudomonas fluorescens]; 0.27 mM for NAD+ [Pseudomonas fluorescens]; 8.9-11 mM for D-malate [Pseudomonas fluorescens]
Specific activity: 12.54 µmol/min/mg [Pseudomonas fluorescens]
Subunits: tetramer (4 * 34000, SDS-PAGE) [Pseudomonas fluorescens]
Molecular weight: 34000 Da (4 * 34000, SDS-PAGE) [Pseudomonas fluorescens]; 142000 Da (gel filtration) [Pseudomonas fluorescens]
pH optimum: 8.4 (substrates 3,3-dimethylmalate + NAD+) [Pseudomonas fluorescens]

Mäntsälä, P. Purification of pantoate and dimethylmalate dehydrogenase from Pseudomonas fluorescens UK-1 (1978), Biochim. Biophys. Acta, 526, 25-33.
Organisms: Pseudomonas fluorescens, Pseudomonas fluorescens UK1
Natural substrates and products: (R)-3,3-dimethylmalate + NAD+ -> 3-methyl-2-oxobutanoate + CO2 + NADH [Pseudomonas fluorescens, Pseudomonas fluorescens UK1]
Cofactors: NAD+ [Pseudomonas fluorescens]
Subunits: tetramer (4 * 34000, SDS-PAGE) [Pseudomonas fluorescens]
Molecular weight: 34000 Da (4 * 34000, SDS-PAGE) [Pseudomonas fluorescens]; 136000 Da (ultracentrifugation) [Pseudomonas fluorescens]; 142000 Da (gel filtration) [Pseudomonas fluorescens]

Magee, P.T.; Snell, E.E. The bacterial degradation of pantothenic acid. IV. Enzymatic conversion of aldopantoate to alpha-ketoisovalerate (1966), Biochemistry, 5, 409-416.
Organisms: Pseudomonas sp., Pseudomonas sp. P-2
Protein: P-2 [Pseudomonas sp., Pseudomonas sp. P-2]
Natural substrates and products: (R)-3,3-dimethylmalate + NAD+ <=> 3-methyl-2-oxobutanoate + CO2 + NADH [Pseudomonas sp., Pseudomonas sp. P-2]
Substrates and products: 3-(n-propyl)malate + NAD+ -> 2-oxopentanoate + CO2 + NADH [Pseudomonas sp., Pseudomonas sp. P-2]; D-malate + NAD+ -> pyruvate + CO2 + NADH [Pseudomonas sp., Pseudomonas sp. P-2]
Cofactors: NAD+ [Pseudomonas sp.]
Metals and ions: Co2+ (Mn2+ or Co2+ required) [Pseudomonas sp.]; K+ (K+ or NH4+ required) [Pseudomonas sp.]; Mn2+ (Mn2+ or Co2+ required) [Pseudomonas sp.]; NH4+ (K+ or NH4+ required) [Pseudomonas sp.]
KM: 0.15-0.2 mM for 3,3-dimethyl-D-malate [Pseudomonas sp.]; 0.27 mM for NAD+ [Pseudomonas sp.]; 0.33 mM for 3-(n-Propyl)malate [Pseudomonas sp.]; 8.9-11 mM for D-malate [Pseudomonas sp.]
Specific activity: 4.1 µmol/min/mg [Pseudomonas sp.]
pH optimum: 8-8.5 (substrates 3,3-dimethylmalate + NAD+) [Pseudomonas sp.]
Thermal stability: 60 °C (5 min, 40% loss of activity) [Pseudomonas sp.]
Storage: 50 days, 0°C [Pseudomonas sp.]